Target: calcium/calmodulin dependent protein kinase kinase 1
Class: enzyme
Family: Meta subfamily
Genes: human CAMKK1; mouse Camkk1; rat Camkk1

Ligands:
- STO609 (inhibitor, inhibition; pIC50 6.8; human; PMID 11867640)